A compound

## Properties
* Formula: C16H22N2
* Exact mass: 242.1783
* Mol weight: 242.36

This compound is Lycodine.
KEGG compound C09876

## Cross-references
* CAS: 20316-18-1
* PubChem: 12062
* ChEBI: 6591
* KNApSAcK: C00001944
* J-GLOBAL: J102.935E
